Organism: Crocosphaera subtropica (strain ATCC 51142 / BH68) (Cyanothece sp. (strain ATCC 51142))

Sub-pathway: CoA from (R)-pantothenate
Step 4 of 5: Phosphopantetheine adenylyltransferase, gene coaD (cce_0878), UniProt B1WS35, EC 2.7.7.3
  (R)-4'-phosphopantetheine + ATP + H(+) = 3'-dephospho-CoA + diphosphate [RHEA:19801]
  Cofactors: Mg(2+)
  Location: Cytoplasm
  Function: Reversibly transfers an adenylyl group from ATP to 4'-phosphopantetheine, yielding dephospho-CoA (dPCoA) and pyrophosphate.
  Evidence for the pathway: by sequence model

Pathway: coenzyme A biosynthesis (cofactor biosynthesis) in Crocosphaera subtropica (strain ATCC 51142 / BH68) (Cyanothece sp. (strain ATCC 51142)).
